CHUK: pathway-derived functional interactions
Reactome functional interaction network. Organism: Homo sapiens.

- CHUK acts on [activation, catalysis, same complex, shared input] NFKB2.
- CHUK acts on [activation, catalysis] NFKB1, NFKBIA, RELA.
- CHUK acts on [activation, same complex, same reaction, shared input] IKBKB.
- CHUK acts on [activation, same complex, shared input] RELB.
- CHUK acts on [activation] FOXO3.
- CHUK acts on [catalysis, shared input] UBA3, UBE2M.
- CHUK acts on [catalysis] IRF5, MAP3K8, NFKBIB, NFKBIE, REL, SLC15A4, SNAP23, TASL, TNIP2.
- CHUK acts on and is acted on by [activation, catalysis, same complex, same reaction, shared input] IKBKG.
- CHUK acts on and is acted on by [activation, catalysis] NOD1, NOD2, RIPK2.
- CHUK acts on and is inhibited (-) by [catalysis, inhibition, same complex] CYLD.
- CHUK inhibits (-) and is acted on by [activation, catalysis, inhibition, same complex, shared input] MAP3K7.
- CHUK inhibits (-) and is acted on by [activation, catalysis, inhibition] TAB1, TAB2.
- CHUK inhibits (-) and is acted on by [catalysis, inhibition] ALPK1, TAB3, TIFA.
- CHUK is acted on by [activation, catalysis, inhibition, same complex, shared input] IRAK1, TRAF6.
- CHUK is acted on by [activation, catalysis, inhibition, shared input] UBE2N, UBE2V1.
- CHUK is acted on by [activation, catalysis, inhibition] IRAK2.
- CHUK is acted on by [activation, catalysis, same complex, same reaction, shared input] MAP3K14.
- CHUK is acted on by [activation, catalysis, same complex, same reaction] MAP3K1.
- CHUK is acted on by [activation, catalysis, same complex, shared input] BCL10, CARD11, MALT1.
- CHUK is acted on by [activation, catalysis] AKT1, PDPK1, PRKCB, PRKCQ.
- CHUK is acted on by [activation, same complex, same reaction, shared input] PRKCA.
- CHUK is acted on by [activation, same complex, same reaction] MAP4K4.
- CHUK is acted on by [activation, same complex, shared input] CASP8, CD14, FADD, LY96, TICAM1, TLR3, TLR4.
- CHUK is acted on by [activation] BTK, CD36, CDK4, FAS, FASLG, FGA, FGB, FGG, FLNA, HMGB1, IL1A, IL1R1, IRAK4, MAP3K3, MYD88, NGFR, PRKCE, PRKCI, PRKCZ, RIPK3, S100A1, S100A8, S100A9, SQSTM1, TIRAP, TLR1, TLR2, TLR6, TNFRSF10A, TNFRSF10B, TNFSF10, USP14, ZBP1.
- CHUK is acted on by [catalysis, same complex, shared input] IFIH1, MAVS, RIGI, RNF135, TRIM25, TRIM4.
- CHUK is acted on by [catalysis, same reaction] PTK2.
- CHUK is acted on by [catalysis] PRKCD.
- CHUK is functionally linked, without direction, to [activation, catalysis, inhibition, same complex, shared input] TRAF2.
- CHUK is functionally linked, without direction, to [activation, inhibition, same complex, shared input] BIRC2, BIRC3, RBCK1, RIPK1, RNF31, SHARPIN, TNF, TNFRSF1A, TRADD.
- CHUK is functionally linked, without direction, to [activation, inhibition] NGF.
- CHUK is functionally linked, without direction, to [catalysis, inhibition, shared input] RPS27A, UBA52, UBB, UBC.
- CHUK is functionally linked, without direction, to [same complex, same reaction, shared input] ERC1, USP18.
- CHUK is functionally linked, without direction, to [same complex, shared input] BTRC, CASP10, CUL1, EIF2AK2, FBXW11, IKBIP, LRRC14, NLRX1, SKP1, TICAM2.
- CHUK is functionally linked, without direction, to [same reaction] ESR1, GNA11, GNAQ, MAPK1, MAPK3, NCOA3.
- CHUK is inhibited by (-) [inhibition, same complex, shared input] FKBP5, NLRC5, RACK1.
- CHUK is inhibited by (-) [inhibition, same complex] SPATA2.
- CHUK is inhibited by (-) [inhibition, shared input] TNFAIP3.
- CHUK is inhibited by (-) [inhibition] HEL-S-96, IFI44, IFI44L, NKIRAS1, NKIRAS2, NTRK1, OPTN.